The formation of peripheral myelin protein 22 aggregates is hindered by the enhancement of autophagy and expression of cytoplasmic chaperones
The formation of peripheral myelin protein 22 aggregates is hindered by the enhancement of autophagy and expression of cytoplasmic chaperones. Jenny Fortun, et al. Neurobiol Dis. ;25(2):252-265. PMC1857308, F9

PMP22 is a hydrophobic tetraspan proteasome substrate. Proteasome inhibition (a) in SCs results in the formation of small aggregates containing PMP22 and ubiquitin (Ub) (b). Such aggregates are transported along the microtubules to the centrosome, forming a central inclusion termed aggresome (c). Aggresomes sequester mTOR, and associate with autophagosomes and autolysosomes (d). The activation of the autophagic pathway (e) upon proteasome inhibition and aggresome formation is a protective response of the cell to prevent the accumulation of proteasome substrates. Two mechanisms account for this effect: the clearance of the aggresome (e’) and the removal of small aggregates (e’’), thus hindering the formation of the final inclusion. Moreover, aggregates recruit heat shock proteins (HSPs) that likely add to this protective response (f).

Text mining of the figure suggests these Homo sapiens genes: PMP22, MTOR, ATG7
